SynGO synapse annotation of Necap1
GO-CAM causal activity model. Organism: Rattus norvegicus.
Rationale: Figure 3a and c: Double Immunofluorescence labelling shows colocalization of endogenous NECAP1 with presynaptic marker, Synaptophysin 1 in hippocampal neurons. Figure 3b and d: Double Immunofluorescence labelling shows localisation endogenous NECAP1 adjacent to postsynaptic marker, PSD95 in hippocampal neurons. For information on the NECAP1 antibody used, the paper links PMID: 15359277 stating that polyclonal NECAP 1 serum was raised in rabbits against a synthetic peptide containing amino acids 207-226 of the mouse NECAP 1 sequence (gi27229051). However, neither of the papers comment on antibody specificity. The authors do not quantify the colocalisation profiles of NECAP1 with pre and postsynaptic markers, this should be considered as weak evidence. The additional reference uses Super-resolution correlative light electron microscopy to study the Spatio-temporal dynamics of the Clathrin Mediated Endocytosis (CME) in HeLA cells. This paper was not used as the primary evidence because the experiments were conducted in a non-neuronal system.. Experimental description: Primary cultures of hippocampal neurons were obtained from postnatal day 1 or 2 (P1-P2) rat pups.

Annotated activities:
1. activity of Necap1 [cell-based assay, confocal microscopy, immunodetection assay: PMID 16879712]
   occurs in: presynapse [PMID 16879712]

Gene products: Necap1